Pathway: protoheme biosynthesis
Organism: Brucella canis (strain ATCC 23365 / NCTC 10854 / RM-666)

Class: Porphyrin-containing compound metabolism

Sub-pathway: protoheme from protoporphyrin-IX
Step 1 of 1: Ferrochelatase, gene hemH (BCAN_B0079), UniProt A9MDJ3, EC 4.98.1.1
  heme b + 2 H(+) = protoporphyrin IX + Fe(2+) [RHEA:22584]
  Location: Cytoplasm
  Function: Catalyzes the ferrous insertion into protoporphyrin IX.
  Evidence for the pathway: by sequence model
